Pyridoxine degradation pathway (EAWAG Biocatalysis/Biodegradation Database)

Pyridoxine Pathway Map
Pyridoxine and pyridoxamine are two forms of the water soluble vitamin-B6. Both compounds are composed of a pyridine base from which their names are derived. These compounds are used by both multi-cellular and unicellular life as secondary and primary nutritional source (Burg et al., 1960). Pyridoxal 5-phosphate (PLP) is the biologically active form used as an enzymatic cofactor. Toxicity in humans is rare and has only been observed at megadoses (14,000mg/kg), resulting in sensory neuropathy (Ohnishi et al., 1985).
There are two distinct yet related bacterial pathways for the degradation of pyridoxine. The bacteria that carry out these reactions can use pyridoxine as their sole carbon source. The first step in each pathway is a dehydrogenation reaction; in pathway I it is at the 4 position, and in pathway II it is at the 5 position. After this step, both pathways proceed through a series of pyridine compounds before ring cleavage, but none of the pyridine intermediates are common to both pathways (Nelson et al., 1986).
Organisms known to start this pathway: Arthrobacter sp. CR-7; Mesorhizobium loti; Microbacterium luteolum YK-1; Pseudomonas sp. IA; Pseudomonas sp. MA-1.

Reactions in order from the starting compound:
1. pyridoxamine-pyruvate transaminase (EC 2.6.1.30): Pyridoxamine (Cc1ncc(CO)c(CN)c1O) + Pyruvate => Pyridoxal (Cc1ncc(CO)c(C=O)c1O) + L-alanine; rule bt0063: primary Amine to Aldehyde or Ketone; reference: Nelson MJ, Snell EE. J Biol Chem (1986) 261(32): 15115-20.
2. pyridoxine 4-dehydrogenase (EC 1.1.1.65): Pyridoxine (Cc1ncc(CO)c(CO)c1O) + FAD => Pyridoxal (Cc1ncc(CO)c(C=O)c1O) + FADH2; rule bt0001: primary Alcohol to Aldehyde; reference: Nelson MJ, Snell EE. J Biol Chem (1986) 261(32): 15115-20.
3. pyridoxine 5-dehydrogenase (EC 1.1.99.9): Pyridoxine (Cc1ncc(CO)c(CO)c1O) + FAD => Isopyridoxal (Cc1ncc(C=O)c(CO)c1O) + FADH2; rule bt0001: primary Alcohol to Aldehyde; reference: Nelson MJ, Snell EE. J Biol Chem (1986) 261(32): 15115-20.
4. pyridoxine 4-oxidase (EC 1.1.3.12): Pyridoxine (Cc1ncc(CO)c(CO)c1O) + O2 => Pyridoxal (Cc1ncc(CO)c(C=O)c1O) + H2O2; rule bt0001: primary Alcohol to Aldehyde; reference: Sundaram TK, Snell EE. J Biol Chem (1969) 244(10): 2577-84.
5. pyridoxal 4-dehydrogenase (EC 1.1.1.107): Pyridoxal (Cc1ncc(CO)c(C=O)c1O) + NAD+ => 4-Pyridoxolactone (Cc1ncc2COC(=O)c2c1O) + H+ + NADH; reference: Yokochi N, Yoshikane Y, Trongpanich Y, Ohnishi K, Yagi T. J Biol Chem (2004) 279(36): 37377-84.
6. pyridoxal oxidase (EC 1.2.3.8): Pyridoxal (Cc1ncc(CO)c(C=O)c1O) + H2O + O2 => 4-Pyridoxate (Cc1ncc(CO)c(C([O-])=O)c1O) + H2O2; rule bt0003: Aldehyde to Carboxylate; reference: Nelson MJ, Snell EE. J Biol Chem (1986) 261(32): 15115-20.
7. isopyridoxal dehydrogenase (EC 1.1.1.-): Isopyridoxal (Cc1ncc(C=O)c(CO)c1O) + NAD+ => 5-Pyridoxolactone (Cc1ncc2C(=O)OCc2c1O) + H+ + NADH; reference: Jong YJ, Snell EE. J Biol Chem (1986) 261(32): 15112-4.
8. 4-pyridoxolactonase (EC 3.1.1.27): 4-Pyridoxolactone (Cc1ncc2COC(=O)c2c1O) + H2O => 4-Pyridoxate (Cc1ncc(CO)c(C([O-])=O)c1O); rule bt0024: Ester to Alcohol + Carboxylate; reference: Nelson MJ, Snell EE. J Biol Chem (1986) 261(32): 15115-20.
9. 4-pyridoxate dehydrogenase (EC 1.1.99.-): 4-Pyridoxate (Cc1ncc(CO)c(C([O-])=O)c1O) + FAD => 2-Methyl-3-hydroxy-5-formylpyridine-4-carboxylate (Cc1ncc(C=O)c(C([O-])=O)c1O) + FADH2; rule bt0001: primary Alcohol to Aldehyde; reference: Nelson MJ, Snell EE. J Biol Chem (1986) 261(32): 15115-20.
10. 5-pyridoxolactonase (EC 3.1.1.-): 5-Pyridoxolactone (Cc1ncc2C(=O)OCc2c1O) + H2O => 5-Pyridoxate (Cc1ncc(C([O-])=O)c(CO)c1O); rule bt0024: Ester to Alcohol + Carboxylate; reference: Nelson MJ, Snell EE. J Biol Chem (1986) 261(32): 15115-20.
11. 2-methyl-3-hydroxy-5-formylpyridine-4-carboxylate dehydrogenase (EC 1.2.1.-): 2-Methyl-3-hydroxy-5-formylpyridine-4-carboxylate (Cc1ncc(C=O)c(C([O-])=O)c1O) + H+ + NADH + O2 => 3-Hydroxy-2-methylpyridine-4,5-dicarboxylate (Cc1ncc(C([O-])=O)c(C([O-])=O)c1O) + NAD+ + H2O; rule bt0003: Aldehyde to Carboxylate; reference: Nelson MJ, Snell EE. J Biol Chem (1986) 261(32): 15115-20.
12. 5-pyridoxate oxygenase (EC 1.14.12.5): 5-Pyridoxate (Cc1ncc(C([O-])=O)c(CO)c1O) + H+ + NADPH + O2 => 2-(Hydroxymethyl)-3-(acetamidomethylene)succinate (CC(=O)N\C=C(\C(CO)C([O-])=O)C([O-])=O) + NADP+; rule bt0377: 3-Hydroxy-2-methylpyridine-5-carboxylate derivative to 2-(Acetamidomethylene)succinate derivative; reference: Nelson MJ, Snell EE. J Biol Chem (1986) 261(32): 15115-20.
13. 3-hydroxy-2-methylpyridine-4,5-dicarboxylate 4-carboxylyase (EC 4.1.1.51): 3-Hydroxy-2-methylpyridine-4,5-dicarboxylate (Cc1ncc(C([O-])=O)c(C([O-])=O)c1O) => 3-Hydroxy-2-methylpyridine-5-carboxylate (Cc1ncc(cc1O)C([O-])=O) + CO2; rule bt0051: 2- or 3- substituted Carboxylate to RH + CO2; reference: Nelson MJ, Snell EE. J Biol Chem (1986) 261(32): 15115-20.
14. 2-(hydroxymethyl)-3-(acetamidomethylene)succinate hydrolase (EC 3.5.1.66): 2-(Hydroxymethyl)-3-(acetamidomethylene)succinate (CC(=O)N\C=C(\C(CO)C([O-])=O)C([O-])=O) + 2 H2O => Acetate (CC([O-])=O) + 2-Hydroxymethylsuccinate semialdehyde (OCC(CC=O)C([O-])=O) + NH3 + CO2; reference: Huynh MS, Snell EE. J Biol Chem (1985) 260(4): 2379-83.
15. 2-methyl-3-hydroxypyridine-5-carboxylic acid oxygenase (EC 1.14.12.4): 3-Hydroxy-2-methylpyridine-5-carboxylate (Cc1ncc(cc1O)C([O-])=O) + O2 + H+ + NADH => 2-(Acetamidomethylene)succinate (CC(=O)N\C=C(\CC([O-])=O)C([O-])=O) + NAD+; rule bt0377: 3-Hydroxy-2-methylpyridine-5-carboxylate derivative to 2-(Acetamidomethylene)succinate derivative; reference: Nelson MJ, Snell EE. J Biol Chem (1986) 261(32): 15115-20.
16. 2-(acetamidomethylene)succinate hydrolase (EC 3.5.1.29): 2-(Acetamidomethylene)succinate (CC(=O)N\C=C(\CC([O-])=O)C([O-])=O) + 2 H2O => Succinic semialdehyde ([O-]C(=O)CCC=O) + Acetate (CC([O-])=O) + NH3 + CO2; reference: Nelson MJ, Snell EE. J Biol Chem (1986) 261(32): 15115-20.

Text map:
      Pyridoxamine                   Pyridoxine                                        Pyridoxine
  Pseudomonas sp. MA-1          Pseudomonas sp. MA-1                               Pseudomonas sp. IA
            |               Microbacterium luteolum YK-1                          Arthrobacter sp. CR-7
            |	                 Mesorhizobium loti                                        |
            |                            |                                                 |
            |                            | pyridoxine                                      |
            |                            | 4-dehydrogenase                                 |
            | pyridoxamine-              |     or                                          | pyridoxine
            | pyruvate                   | pyridoxine                                      | 5-dehydrogenase
            | transaminase               | 4-oxidase                                       |
            |                            |                                                 |
            |                            v                                                 v
            +----------------------> Pyridoxal --------------------+                  Isopyridoxal
                                         |                         |                       |
                                         | pyridoxal               |                       | isopyridoxal
                                         | 4-dehydrogenase         |                       | dehydrogenase
                                         |                         |                       |
                                         v                         | pyridoxal             v
                                 4-Pyridoxolactone                 | oxidase       5-Pyridoxolactone
                                         |                         |                       |
                                         | 4-pyridoxolactone       |                       |
                                         | lactonohydrolase        |                       | 5-pyridoxolactonase
                                         |                         |                       |
                                         v                         |                       v
                                   4-Pyridoxate <------------------+                 5-Pyridoxate
                                         |                                                 |
                                         | 4-pyridoxate                                    | 5-pyridoxate
                                         | dehydrogenase                                   | oxygenase
                                         |                                                 |
                                         v                                                 v
                               2-Methyl-3-hydroxy-5-                              2-(Hydroxymethyl)-3-
                            formylpyridine-4-carboxylate                     (acetamidomethylene)succinate
                                         |                                                 |
                                         |                                                 | 2-(hydroxymethyl)-3-
                                         | 2-Methyl-3-hydroxy-                             | (acetamidomethylene)
                                         | 5-formylpyridine-                               | succinate hydrolase
                                         | 4-carboxylate                                   |
                                         | dehydrogenase                                   |
                                         |                                                 V
                                         v                                          2-Hydroxymethyl-
                            3-Hydroxy-2-methylpyridine-                          succinate semialdehyde
                                 4,5-dicarboxylate
                                         |
                                         | 3-hydroxy-2-methylpyridine-
                                         | 4,5-dicarboxylate 4-carboxylyase
                                         |
                                         v
                            3-Hydroxy-2-methylpyridine-
                                   5-carboxylate
                                         |
                                         | 3-hydroxy-2-methyl-
                                         | pyridinecarboxylic
                                         | acid oxygenase
                                         |
                                         v
                          2-(Acetamidomethylene)succinate
                                         |
                                         | 2-(acetamidomethylene)
                                         | succinate hydrolase
                                         |
                                         v
                               Succinic semialdehyde
                                         |
                                         |
                                         |
                                         v
                                       to the
                                      Tyrosine
                                      Pathway